A drug

[Properties]
  Formula: C29H29FN3O9P
  Exact mass: 613.1625
  Mol weight: 613.53

[Efficacy]
  Antineoplastic, Antimetabolite

[Targets]
  TYMS

[Pathways of the targets]
  Pyrimidine metabolism (hsa00240)
  One carbon pool by folate (hsa00670)
  Nucleotide metabolism (hsa01232)

[Class]
  Antineoplastic
  DG02018  Antimetabolite
  DG01958  Nucleic acid derivative, antineoplastic
  DG01935  Fluoropyrimidine antineoplastic

The drug described above: Fosifloxuridine nafalbenamide
KEGG drug D12388

[Classification]
  Drug groups > Antineoplastic > DG02018  Antimetabolite > DG01958  Nucleic acid derivative, antineoplastic > DG01935  Fluoropyrimidine antineoplastic
  Target-based classification of drugs > Enzymes > Transferases (EC2) > Methyltransferases > TYMS

[Comment]
  Active form of prodrug: Floxuridine
  Treatment of colorectal cancer

[Cross-references]
  CAS: 1332837-31-6
  PubChem: 497620801
